# Tecadenoson (USAN/INN)
KEGG drug D06019

Properties
Formula: C14H19N5O5
Exact mass: 337.1386
Mol weight: 337.33

Efficacy
Antiarrhythmic, Adenosine A1 receptor agonist

Targets
ADORA1

Pathways of the targets
Neuroactive ligand-receptor interaction (hsa04080)

Classification
Target-based classification of drugs > G Protein-coupled receptors > Rhodopsin family > Adenosine > ADORA1

Comment
Adenosine derivative
Treatment of paroxysmal supraventricular tachycardia and rate control in atrial fibrillation and atrial flutter

Cross-references
CAS: 204512-90-3
PubChem: 47207677
LigandBox: D06019
